# Entacapone
KEGG compound C07943

Properties:
* Formula: C14H15N3O5
* Exact mass: 305.1012
* Mol weight: 305.29

Comment:
* Same as: D00781

Cross-references:
* CAS: 130929-57-6
* PubChem: 10145
* ChEBI: 4798
* PDB-CCD: PD9[PDBj]
* J-GLOBAL: J506.416C
